A human gene variant entry

## Variations
  mutations; OmimVar: 610538

## Networks
  Interstrand crosslink repair (nt06508)

## Diseases
  Fanconi anemia (H00238)

Name of this variant: UBE2T mutation
KEGG variant 29089v1, Homo sapiens
Type: Loss of function
Gene: UBE2T  ubiquitin-conjugating enzyme E2 T isoform 1

## References
  Hira A et al. Mutations in the gene encoding the E2 conjugating enzyme UBE2T cause Fanconi anemia. Am J Hum Genet 96:1001-7 (2015) doi:10.1016/j.ajhg.2015.04.022
